Automatic matches of the figure's words to Homo sapiens gene names (unchecked): PCNA, RAD51, ATAD5, HLTF, SMARCAL1, RAD52, MUS81, SLX4, RIF1, FANCD2, FANCI

Caption: Repair of stalled replication forks via BIR. (A) Multiple DNA repair pathways compete to repair stalled replication forks during S/G2 phase of the cell cycle. (B) Once the cell enters M-phase, unrepaired forks become bound by the FANCD2/FANCI complex. It will attempt to repair the lesion again by a RAD52-dependent BIR-like pathway termed mitotic DNA synthesis (MiDAS). (C) If still unsuccessful, the cell with complete mitosis with each daughter cell inheriting under-replicated ssDNA that is protected by the 53BP1 protein during G1. (D) In the subsequent S-phase, the cell has one final attempt to repair under-replicated DNA via BIR. After this point, the cells must undergo apoptosis or pass on an incomplete genome.
Paper: RAD52: Paradigm of Synthetic Lethality and New Developments. Matthew J. Rossi, et al. Front Genet. 2021;12:780293. PMC8650160, F2
Pathway figure: RAD52: Paradigm of Synthetic Lethality and New Developments
